Organism: Saccharomyces cerevisiae S288C
EC: 3.1.3.68
Location: Cytoplasmic
General function: Involved in catalytic activity
Specific function: Active on 2-DOG-6P, also very active on fructose-1P

## Metabolites
2-deoxy-D-glucose; 2-deoxy-D-glucose 6-phosphate; water; phosphate

## Gene Ontology
Function: catalytic activity; hydrolase activity
Process: metabolic process

## References
PMID 7754708, PMID 8091229, PMID 17322287, PMID 8553694, PMID 14562106

Protein: 2-deoxyglucose-6-phosphate phosphatase 1 (DOG1, YHR044C, UniProt P38774); also called 2-DOG-6-P 1, 2-deoxyglucose-6-phosphatase 1